A KEGG ortholog group

## Pathways
* Viral protein interaction with cytokine and cytokine receptor (map04061)
* Human cytomegalovirus infection (map05163)

## Networks
* Human cytomegalovirus (HCMV) (nt06167)
* Chemokine signaling (nt06533)
* HCMV UL22A to CCR5-GNB/G-PLCB/G-PKC signaling pathway (N00429)

## Functional classification
* KEGG Orthology (KO) > Brite Hierarchies > Viral protein families > Viral proteins
* Viral proteins > dsDNA viruses > Human cytomegalovirus (Human herpesvirus 5)
* Viral network perturbations [br03223.html] > Cytokine-cytokine receptor interaction

This ortholog is HCMV glycoprotein UL22A.
KEGG ortholog K22784
Symbol: UL22A

## References
* Scott GM et al. Characterisation of transcripts from the human cytomegalovirus genes TRL7, UL20a, UL36, UL65, UL94, US3 and US34. Virus Genes 24:39-48 (2002) doi:10.1023/A:1014033920070
